URS0000EEF6F1_9606 Hsap
GO-CAM causal activity model. Organism: Homo sapiens.

Other statements:
- URS0000EEF6F1_9606 (located in nucleus) [direct assay: PMID 32969152]

Gene products: URS0000EEF6F1_9606